Organism: Homo sapiens
EC: 7.1.1.2
Location: Multi-pass membrane protein (Potential); Mitochondrion membrane
General function: Involved in NADH dehydrogenase (ubiquinone) activity
Specific function: Core subunit of the mitochondrial membrane respiratory chain NADH dehydrogenase (Complex I) that is believed to belong to the minimal assembly required for catalysis. Complex I functions in the transfer of electrons from NADH to the respiratory chain. The immediate electron acceptor for the enzyme is believed to be ubiquinone (By similarity).
Domains: Oxidored_q3 (PF00499)

Reactions
QH2 + Acceptor = Ubiquinone-2 + Reduced acceptor (experimental data; R02166)

Pathways
Oxidative phosphorylation (map00190); Parkinson disease (map05012)

Associated metabolites
NAD; NADH; Sulfide; Fe2+; FAD; QH2; Ubiquinone-1; Ubiquinone-2; Ubiquinol 8; Coenzyme Q10; QH(2)

Gene Ontology
Biological process: mitochondrial electron transport, NADH to ubiquinone; response to hydrogen peroxide; small molecule metabolic process
Cellular component: mitochondrial respiratory chain complex I; integral to membrane
Function: nadh dehydrogenase (ubiquinone) activity; nadh dehydrogenase (quinone) activity; nadh dehydrogenase activity; oxidoreductase activity, acting on nadh or nadph; catalytic activity; oxidoreductase activity
Molecular function: NADH dehydrogenase (ubiquinone) activity
Process: oxidation reduction; metabolic process

References
PMID 7219534, PMID 7530363, PMID 12949126, PMID 11130070, PMID 12840039, PMID 14760490, PMID 1757091, PMID 1417830, PMID 8644732, PMID 9452107, PMID 2043137, PMID 8016139, PMID 8854108, PMID 10447650, PMID 11133798, PMID 11781695

Protein: NADH-ubiquinone oxidoreductase chain 6 (gene MT-ND6, UniProt P03923, HMDBP00189); also called NADH dehydrogenase subunit 6